Category: Coronary artery smooth muscle
Organism: Homo sapiens
Source: UniProt tissue, tissue

Members (2):
EGLN1, EGLN3